EC 3.1.99.B4: DNase xthA (BRENDA)
Reaction: DNA is digested to fragments between 100 and 500 bp
Class: Hydrolases > Acting on ester bonds > 3.1.99.B4 DNase xthA
Synonyms: unspecific DNase, xthA

Protein:
- AF_0580 (O29675); Archaeoglobus fulgidus [Miertzschke 2003]

Substrates and products:
- DNA + H2O -> fragments of DNA (the DNA is degraded relatively fast resulting in an end product of approximately half the length of the initial substrate. The enzyme is able to degrade supercoiled plasmids and shows no preferences for blunt or recessed 3'-termini of linear double stranded DNA. Whole DNA is digested to fragments between 100 and 500 bp with increasing incubation times); Archaeoglobus fulgidus [Miertzschke 2003]

Metals and ions:
- Ca2+ (weak activity when replacing Mg2+ with Ca2+ ions); Archaeoglobus fulgidus [Miertzschke 2003]
- Mg2+ (weak activity when replacing Mg2+ with Ca2+ ions. Mn2+ can substitute Mg2+ at concentrations below 1 mM but results in a lower activity); Archaeoglobus fulgidus [Miertzschke 2003]
- Mn2+ (Mn2+ can substitute Mg2+ at concentrations below 1 mM but results in a lower activity); Archaeoglobus fulgidus [Miertzschke 2003]

Inhibitors (-):
- EDTA; Archaeoglobus fulgidus [Miertzschke 2003]

Molecular weight:
- 29760 Da (calculated from sequence); Archaeoglobus fulgidus [Miertzschke 2003]

pH optimum:
- 7; Archaeoglobus fulgidus [Miertzschke 2003]

pH range:
- 5-10; Archaeoglobus fulgidus [Miertzschke 2003]

Temperature optimum:
- 70-80 °C; Archaeoglobus fulgidus [Miertzschke 2003]

Names used:
- unspecific DNase; Archaeoglobus fulgidus [Miertzschke 2003]
- xthA; Archaeoglobus fulgidus [Miertzschke 2003]

References:
[Miertzschke 2003] Miertzschke, M.; Greiner-Stoeffele, T. The xthA gene product of Archaeoglobus fulgidus is an unspecific DNase (2003), Eur. J. Biochem., 270, 1838-1849.